Pathway: biotin biosynthesis
Organism: Shewanella woodyi (strain ATCC 51908 / MS32)

Class: Cofactor biosynthesis

Member: Pimeloyl-[acyl-carrier protein] methyl ester esterase, gene bioH (Swoo_0156), UniProt B1KM44, EC 3.1.1.85
  6-carboxyhexanoyl-[ACP] methyl ester + H2O = 6-carboxyhexanoyl-[ACP] + methanol + H(+) [RHEA:42700]
  Location: Cytoplasm
  Evidence for the pathway: by sequence model

Sub-pathway: biotin from 7,8-diaminononanoate
Step 2 of 2: Biotin synthase, gene bioB (Swoo_1866), UniProt B1KPJ7, EC 2.8.1.6
  (4R,5S)-dethiobiotin + (sulfur carrier)-SH + 2 reduced [2Fe-2S]-[ferredoxin] + 2 S-adenosyl-L-methionine = (sulfur carrier)-H + biotin + 2 5'-deoxyadenosine + 2 L-methionine + 2 oxidized [2Fe-2S]-[ferredoxin] [RHEA:22060]
  Cofactors: [4Fe-4S] cluster, [2Fe-2S] cluster
  Evidence for the pathway: by sequence model
